# TIF-IB complex

Organism: Mus musculus
Source: CORUM
Purification: cosedimentation through density gradients;  affinity chromatography technologies
Reference: PMID 8414971

TIF-IB complex interacts with the mouse ribosomal gene promoter and nucleates the formation of an initiation complex containing RNA polymerase I.

Subunits (4):
- Taf1b (TATA-box binding protein associated factor, RNA polymerase I, B): TATA box-binding protein-associated factor RNA polymerase I subunit B 
- Tbp (TATA box binding protein): TATA-box-binding protein
- Taf1a (TATA-box binding protein associated factor, RNA polymerase I, A): TATA box-binding protein-associated factor RNA polymerase I subunit A 
- Taf1c (TATA-box binding protein associated factor, RNA polymerase I, C): TATA box-binding protein-associated factor RNA polymerase I subunit C

Functions: rRNA transcription; DNA-templated transcription, initiation; nucleus
